breast cancer
Homo sapiens, PhosphoSitePlus disease-associated sites

Proteins with increased modification (35):
- SIRT6 (sirtuin 6): S338-p increased (poorer overall survival); PMID 25074979
- HSPA1A (heat shock protein family A (Hsp70) member 1A): K561-m3 increased; PMID 26448330
- FYN (FYN proto-oncogene, Src family tyrosine kinase): Y420-p increased; PMID 20855525
- STMN1 (stathmin 1): S38-p increased (higher incidence of recurrence); PMID 27130664
- STK3 (serine/threonine kinase 3): T117-p increased; PMID 20231902
- MKNK1 (MAPK interacting serine/threonine kinase 1): T255-p increased; T250-p increased; PMID 17130135
- SRC (SRC proto-oncogene, non-receptor tyrosine kinase): Y216-p increased (HER2(+) breast cancer.  Strong pY216, modest  pY419.); Y419-p increased (HER2(+) breast cancer.  Strong pY216, modest  pY419.); Y419-p increased (in selected cell lines); Y419-p increased (higher in basal subtype BC;TNBC); PMID 12753909, 17967179, 26923594
- RB1 (RB transcriptional corepressor 1): S249-p increased; T252-p increased; PMID 17599043
- GSK3B (glycogen synthase kinase 3 beta): S9-p increased (phosphorylation correlates with Mcl-1 and poor prognosis in breast cancer, in multiple cell lines and primary human cancer samples.); S9-p increased (sites correlated and low expression associates with better survival in human breast cancers); PMID 17495324, 27494834
- ESR1 (estrogen receptor 1): S118-p increased; S167-p increased (high S167 phosphorylation in tamoxifen resistant tumors); S305-p increased; S106-p increased (S104/6, S118, S167, S282 and S294 have a hazard ratio (HR) < 1 are considered 'good' factors. T311 and S559 have a HR > 1 are considered 'bad' factors. Sum of individual scores give P7-ER-alpha scores. Lowere scores indicate better outcomes.); T311-p increased (S104/6, S118, S167, S282 and S294 have a hazard ratio (HR) < 1 are considered 'good' factors. T311 and S559 have a HR > 1 are considered 'bad' factors. Sum of individual scores give P7-ER-alpha scores. Lowere scores indicate better outcomes.); S167-p increased (S104/6, S118, S167, S282 and S294 have a hazard ratio (HR) < 1 are considered 'good' factors. T311 and S559 have a HR > 1 are considered 'bad' factors. Sum of individual scores give P7-ER-alpha scores. Lowere scores indicate better outcomes.); S282-p increased (S104/6, S118, S167, S282 and S294 have a hazard ratio (HR) < 1 are considered 'good' factors. T311 and S559 have a HR > 1 are considered 'bad' factors. Sum of individual scores give P7-ER-alpha scores. Lowere scores indicate better outcomes.); S559-p increased (S104/6, S118, S167, S282 and S294 have a hazard ratio (HR) < 1 are considered 'good' factors. T311 and S559 have a HR > 1 are considered 'bad' factors. Sum of individual scores give P7-ER-alpha scores. Lowere scores indicate better outcomes.); S294-p increased (S104/6, S118, S167, S282 and S294 have a hazard ratio (HR) < 1 are considered 'good' factors. T311 and S559 have a HR > 1 are considered 'bad' factors. Sum of individual scores give P7-ER-alpha scores. Lowere scores indicate better outcomes.); S104-p increased (S104/6, S118, S167, S282 and S294 have a hazard ratio (HR) < 1 are considered 'good' factors. T311 and S559 have a HR > 1 are considered 'bad' factors. Sum of individual scores give P7-ER-alpha scores. Lowere scores indicate better outcomes.); S118-p increased (S104/6, S118, S167, S282 and S294 have a hazard ratio (HR) < 1 are considered 'good' factors. T311 and S559 have a HR > 1 are considered 'bad' factors. Sum of individual scores give P7-ER-alpha scores. Lowere scores indicate better outcomes.); K303-ac increased; S282-p increased; T311-p increased; S167-p increased; S106-p increased; S559-p increased; S104-p increased; S294-p increased; S118-p increased (High S118 ER-alpha phosphorylation is found in some breast cancer tumors.); S305-p increased (tamoxifen resistance); S305-p increased (AKAP13 mRNA levels correlate with ER-alpha S305 phosphorylation and poor outcome in patients who received tamoxifen treatment); Y52-p increased; Y219-p increased; S167-p increased (S167/S305 and Ser167 alone, but not Ser305 phosphorylation, are significantly associated disease-free survival in breast cancer patients); S305-p increased (S167/S305 and Ser167 alone, but not Ser305 phosphorylation, are significantly associated disease-free survival in breast cancer patients); Y537-p mutation of site (mutated in breast cancer, CRISPR-Cas9 genome editing mutation Y537S.); PMID 12118371, 19940156, 20179234, 20418363, 15604293, 19104930, 17157789, 19940281, 16168121, 15193262, 26272591, 20101225 and 2 more
- PIN1 (peptidylprolyl cis/trans isomerase, NIMA-interacting 1): S138-p increased; PMID 22566623
- LDHA (lactate dehydrogenase A): Y10-p increased (progression of metastatic cancer); PMID 28218905
- CDK4 (cyclin dependent kinase 4): T172-p increased (CDK4 T172 phosphorylation best correlated with sensitivity to PD0332991); PMID 28566333
- FOSL1 (FOS like 1, AP-1 transcription factor subunit): T217-p increased; PMID 27816489
- CAMK2A (calcium/calmodulin dependent protein kinase II alpha): T286-p increased (primary breast cancer and lymph node metastases tissues); PMID 27605043
- YBX1 (Y-box binding protein 1): S102-p increased; PMID 19036157
- ITGB4 (integrin subunit beta 4): Y1494-p increased; PMID 20855525
- AGO2 (argonaute RISC catalytic component 2): Y393-p increased (enhances cell survival and invasiveness under hypoxia and correlates with poorer overall survival in breast cancer patients); PMID 23636329
- EZH2 (enhancer of zeste 2 polycomb repressive complex 2 subunit): T311-p increased (better survival); PMID 29351847
- CHEK1 (checkpoint kinase 1): S280-p increased; PMID 17418864
- AKT1 (AKT serine/threonine kinase 1): S473-p increased (Expression of phosphorylated S473 in invasive breast carcinomas correlates with cytosolic p27.); Y176-p increased; S473-p increased; PMID 12244301, 20333297, 17545609
- ESR2 (estrogen receptor 2): Y36-p increased (Patients with p-Y36?negative tumors had shorter disease-free  and overall survival than those with p-Y36?positive tumors); S105-p increased (associated with improved disease-free and overall survival); PMID 24960160, 20696772
- CCDC88A (coiled-coil and HOOK domain protein 88A): S1417-p increased; PMID 25732845
- H3C1 (H3 clustered histone 1): S28-p increased (mTOR S2481 phosphorylation is useful to determine mitotic activity index (MAI), as a proliferation-associated prognostic factor for breast cancer patients.); S10-p increased (mTOR S2481 phosphorylation is useful to determine mitotic activity index (MAI), as a proliferation-associated prognostic factor for breast cancer patients.); K27-m3 increased (sites correlated and low expression associates with better survival in human breast cancers); PMID 19956839, 27494834
- BCAR1 (BCAR1 scaffold protein, Cas family member): Y267-p increased (driving mammary carcinoma progression); Y306-p increased (driving mammary carcinoma progression); Y287-p increased (driving mammary carcinoma progression); Y249-p increased (driving mammary carcinoma progression); Y234-p increased (driving mammary carcinoma progression); PMID 26867768
- CAV1 (caveolin 1): Y14-p increased (involved in metastasis); PMID 18922892
- TNK2 (tyrosine kinase non receptor 2): Y284-p increased; PMID 20333297
- TWIST1 (twist family bHLH transcription factor 1): S68-p increased; PMID 21502402
- HSPB1 (heat shock protein family B (small) member 1): S78-p increased (Only in HER-2/neu positive tumors); PMID 17697330
- PLCG1 (phospholipase C gamma 1): Y783-p increased (higher distant relapse and shorter disease-free survival); Y1253-p increased (higher distant relapse and shorter disease-free survival); PMID 22847294
- ATF4 (activating transcription factor 4): S245-p increased; PMID 22052162
- AKT2 (AKT serine/threonine kinase 2): S474-p increased; PMID 11507039
- MTOR (mechanistic target of rapamycin kinase): S2481-p increased (mTOR S2481 phosphorylation is useful to determine mitotic activity index (MAI), as a proliferation-associated prognostic factor for breast cancer patients.); PMID 19956839
- PTK2B (protein tyrosine kinase 2 beta): Y402-p increased (breast carcinoma cell invasion); PMID 10713673
- STAT3 (signal transducer and activator of transcription 3): Y705-p increased; Y705-p increased (in selected cell lines); PMID 18353781, 17967179

Proteins with decreased modification (3):
- NOTCH1 (notch receptor 1): T2511-p decreased; PMID 27335110
- TFRC (transferrin receptor): Y20-p decreased (enhances breast cancer cell survival); PMID 21859709
- VASP (vasodilator stimulated phosphoprotein): S322-p decreased (Patients with high expression of PRKD2 showed an increase in relapse-free survival.); PMID 26336132

Proteins with changes both ways (1):
- CDKN1B (cyclin dependent kinase inhibitor 1B): Y74-p increased; T157-p decreased (correlates with low level of Myc protein); PMID 17254967, 26701207

Proteins with other changes (3):
- BRCA2 (BRCA2 DNA repair associated): S3291-p mutation of site; PMID 15800615
- HMMR (hyaluronan mediated motility receptor): T703-p  (predictor  of  breast  cancer-specific  survival  and  relapse-free  survival  in  patients  with  estrogen  receptor (ER)-negative breast cancer); PMID 28993511
- SMAD4 (SMAD family member 4): T277-p ; PMID 28115363
